Reaction: NADH (MNXM10) + (11E,13Z)-icosa-11,14-dienoate (MNXM30419) = dehydroabietadienal (MNXM734770) + NAD(+) (MNXM8) + H2O (WATER)
Not balanced or not checked.

The same reaction in each source database:
- ModelSEED: H2O + NAD + 6 H+ + dehydroabietadienal = NADH + (11E,13Z)-eicosadienoate

Names: aldehyde dehydrogenase [NAD(P)+]; ALDEHYDE-DEHYDROGENASE-NADORNOP+-RXN.c.metaexp.CPD-8724_CPD-9844_NAD_NADH; ALDH; aldehyde:NAD(P)+ oxidoreductase; aldehyde dehydrogenase [NAD(P)(+)]
EC numbers: 1.2.1.5 (aldehyde dehydrogenase [NAD(P)(+)])
Source identifiers: ModelSEED rxn36632
MetaNetX MNXR181942
